MOCO_RNA_motif regulon
Shewanella sp MR-4, RegPrecise 3

Biological process: Molybdopterin biosynthesis; Molybdenum homeostasis
Effector: Molybdenum
Regulator family: RF01055
Regulog: MOCO_RNA_motif - Shewanellaceae
Regulator type: RNA regulatory element
Size: 7 genes in 1 operons
Method: comparative genomics reconstruction; positions are relative to the first gene's start codon

Regulated operons:
- moaA-moaC-moaD-moaE-modA-modB-modC. Element: GAATGACGGTTCTCC... at -87 (score 95.8). Genes: moaA (Shewmr4_0273): Molybdenum cofactor biosynthesis protein MoaA; moaC (Shewmr4_0274): Molybdenum cofactor biosynthesis protein MoaC; moaD (Shewmr4_0275): Molybdenum cofactor biosynthesis protein MoaD; moaE (Shewmr4_0276): Molybdenum cofactor biosynthesis protein MoaE; modA (Shewmr4_0277): Molybdenum ABC transporter, periplasmic molybdenum-binding protein ModA (TC 3.A.1.8.1); modB (Shewmr4_0278): Molybdenum ABC transporter, permease protein (TC 3.A.1.8.1); modC (Shewmr4_0279): Molybdenum ABC transporter, ATP-binding protein (TC 3.A.1.8.1).
